Pathway: D-ribose degradation
Organism: Escherichia coli O139:H28 (strain E24377A / ETEC)

Class: Carbohydrate metabolism

Sub-pathway: D-ribose 5-phosphate from beta-D-ribopyranose
Step 1 of 2: D-ribose pyranase, gene rbsD (EcE24377A_4264), UniProt A7ZTV9, EC 5.4.99.62
  beta-D-ribopyranose = beta-D-ribofuranose [RHEA:25432]
  Location: Cytoplasm
  Function: Catalyzes the interconversion of beta-pyran and beta-furan forms of D-ribose.
  Evidence for the pathway: by sequence model
